Organism: Homo sapiens
Assembly: Heterotetramer

Components:
TSG101 (Tumor susceptibility gene 101 protein, UniProt Q99816), 1 copy
MVB12B (Multivesicular body subunit 12B, UniProt Q9H7P6-1), 1 copy
VPS37B (Vacuolar protein sorting-associated protein 37B, UniProt Q9H9H4), 1 copy
VPS28 (Vacuolar protein sorting-associated protein 28 homolog, UniProt Q9UK41), 1 copy

Reactome: R-HSA-184398
hu.MAP: huMAP3_04792.1
Evidence: biological system reconstruction evidence based on paralogy evidence used in manual assertion (ECO:0005546)
References: PMID 32424346, PMID 17145965, PMID 18005716

Complex: ESCRT-I complex, VPS37B-MVB12B variant
Complex Portal accession: CPX-7164

The ESCRT machinery, consisting of ESCRT-0 (this complex), -I, -II (CPX-2506), -III (CPX-329) and -IV (VPS4A/B complex, CPX-338) has been implicated in membrane scission steps, transforming a single, continuous bilayer into two distinct bilayers, either from within the neck of a vesicle budding away from the cytoplasm or from within a membrane tubule, while segregating cargo throughout the process. Membrane fission processes include: a) the sorting of multivesicular bodies (MVB) in the endocytic pathway; cargoes destined for inclusion into the MVB pathway are covalently modified with ubiquitin, recognized by ubiquitin-binding domains in the early ESCRTs (ESCRT-0, -I, and -II) and sequestered into endosomal microdomains that bud into the endosome as intralumenal vesicles aided by ESCRT-III, b) downregulation of cell-surface receptors, c) repair of plasma membrane wounds, d) abscission of the cellular bridge during cytokineses, d) nuclear envelope sealing by annular fusion and e) budding of virions (especially HIV-1) from the plasma membrane. The ESCRT machinery seems to play an indirect role in the proper functioning of cellular polarity and migration, the miRNA machinery and gene expression regulation. ESCRT-0 binds to and clusters ubiquitinated cargo for delivery into MVBs, and recruits clathrin, ubiquitin ligases, and deubiquitinating enzymes. ESCRT-0 recruits ESCRT-I which engages ESCRT-II to nucleate ESCRT-III polymerization. VPS4A/B complex, also known as ESCRT-IV, disassembles ESCRT-III to recycle its subunits. The ESCRT-III complex facilitates changes in membrane architecture by oligomerizing to form spiral, filament-like tubules, accumulation of which is associated with membrane constriction and fission. Disassembly of ESCRT-III by VPS4A/B may be a required step for fission.

Properties: TSG101, VPS37, and MVB12 assemble into a stalk that consists in part of an unusual antiparallel coiled-coil. TSG101, VPS28, and VPS37 form a headpiece region consisting of three pairs of antiparallel helices, one pair from each subunit, spread out in the shape of a fan. A binary TSG101-VPS37 complex is required to create a high affinity MVB12A binding site. A truncated splice isoform of MVB12B (Q9H7P6-2) lacks ESCRT-I binding activity. There is some selectivity of pairings of VPS37 and MVB12/UBAP1 family members within ESCRT-I.

Gene Ontology: ESCRT I complex (GO:0000813); endosome membrane (GO:0010008); multivesicular body assembly (GO:0036258); protein transport to vacuole involved in ubiquitin-dependent protein catabolic process via the multivesicular body sorting pathway (GO:0043328); membrane fission (GO:0090148)